5-methyl-1-naphthoate 3-hydroxylase
KEGG ortholog K21376
Symbol: aziB1
EC: 1.14.13.189

Functional classification
KEGG Orthology (KO) > Not Included in Pathway or Brite > Unclassified: metabolism > Enzymes with EC numbers
Enzymes > 1. Oxidoreductases > 1.14  Acting on paired donors, with incorporation or reduction of molecular oxygen > 1.14.13  With NADH or NADPH as one donor, and incorporation of one atom of oxygen into the other donor > 1.14.13.189  5-methyl-1-naphthoate 3-hydroxylase

Cross-references
COG: COG2124

References
Ding W et al. Biosynthesis of 3-methoxy-5-methyl naphthoic acid and its incorporation into the antitumor antibiotic azinomycin B. Mol Biosyst 6:1071-81 (2010) doi:10.1039/b926358f
